SynGO synapse annotation of Rpl8
Organism: Mus musculus
Type: Gene Ontology causal activity model
Rationale: The supplemental table S1 contains proteins identified in the PSD preparation (Synaptic junctional protein preparation). For proteins coming from datasets derived from PSD (detergent-resistant synaptic junctions) preparations without defined selection / enrichment of the pre- or postsynaptic compartment we cannot assign these proteins to excitatory and/or inhibitory nor to the presynapse or / and postsynapse without further information. 13/10/2017 Pim - Listed as 60S ribosomal protein L4 in Table S1. Experimental description: Briefly adult mouse brains (2-16 months, 20 animals, 10 g wet weight) were homogenized ... p. 915

Annotated activities:
1. activity of Rpl8 [PMID 16452087]
   occurs in: synapse (part of brain) [PMID 16452087]

Gene products: Rpl8